Regulator: NFKB (part 5 of 7)
Species: Homo sapiens
Database: CollecTRI2
Regulator class: DNA-binding transcription factor
Content: signed links from curated resources and from text mining of abstracts (ExTRI2); counts in brackets are statements of an increase or a decrease

Activated targets, continued:
- KCNN4: ExTRI2 (3 up, 0 down); PMID 31690106, 21725609, 24885636
- IKBKG: ExTRI2 (3 up, 1 down); PMID 37847185, 17041755, 37436447, 32515250, 23622185, 30561520, 25580008, 28515148 and 1 more
- CMIP: ExTRI2; PMID 19019440, 22507836
- CD74: ExTRI2, HTRI, TRRUST, DoRothEA_A; PMID 8164652, 29476963, 37335371, 23736979
- DNASE1L2: ExTRI2; PMID 15203207
- DYRK1A: ExTRI2; PMID 35917097
- IGHG3 (immunoglobulin heavy constant gamma 3 (G3m marker)): ExTRI2 (2 up, 0 down); PMID 10878352, 15383579
- NOTCH2: ExTRI2 (2 up, 0 down); PMID 23589286, 26018735, 20643108
- CNR2: ExTRI2 (2 up, 0 down); PMID 11483210, 25704169, 21525939
- CHUK: ExTRI2 (7 up, 7 down); PMID 22290291, 24215713, 19728335, 32687454, 37847185, 37605307, 30119182, 20501937 and 9 more
- PPIA: ExTRI2; PMID 36075565
- EIF4E: ExTRI2 (3 up, 0 down); PMID 26397141, 23467026, 14645512
- TPPP3: ExTRI2; PMID 32133213
- HLA-G: ExTRI2 (7 up, 2 down); PMID 8550813, 17072500, 37450351, 30802770, 11137213, 19758196
- PDGFD: ExTRI2; PMID 23187740
- MSI1: ExTRI2; PMID 33576874
- NRCAM: ExTRI2; PMID 10828070
- MAPK4: ExTRI2; PMID 25190507
- CD8A: ExTRI2 (2 up, 1 down); PMID 28193872, 38046568, 28760660
- HLA-F: ExTRI2, TRRUST, TFactS, DoRothEA_A (6 up, 0 down); PMID 11137213, 9725221, 25461528
- B3GNT5: ExTRI2; PMID 26144047
- TFEC: ExTRI2; PMID 15908341
- GUCY2C: ExTRI2; PMID 16618413
- UACA: ExTRI2 (6 up, 0 down); PMID 28813012, 20702393, 32018260, 24143232
- GDF15: ExTRI2, HTRI, NTNU Curated (4 up, 0 down); PMID 15757899, 26752615, 28891811, 27771295
- ADH1A: ExTRI2; PMID 37806378
- G6PD (glucose-6-phosphate dehydrogenase): ExTRI2 (6 up, 0 down); PMID 33041664, 33292264, 8356804
- MCAM: ExTRI2 (2 up, 0 down); PMID 24767106, 17320204
- DNMT3B: ExTRI2 (4 up, 0 down); PMID 27223069
- CCN2: ExTRI2, HTRI, NTNU Curated (19 up, 8 down); PMID 20018891, 19385047, 20409024, 28798388, 20810452, 17965732, 19457704, 18037917 and 14 more
- CCL20: ExTRI2, TRRUST, TFactS, CytReg, DoRothEA_A (123 up, 0 down); PMID 19939449, 22240809, 11749970, 19303953, 18089854, 25918170, 11581170, 21852561 and 87 more
- RBM3: ExTRI2; PMID 33460967, 32972335
- CDH2: ExTRI2 (11 up, 4 down); PMID 16132038, 34445544, 27775688, 37394155, 23824089, 28107418, 30621631, 20068166 and 6 more
- PDLIM7: ExTRI2, NTNU Curated (8 up, 2 down); PMID 19279104, 25396119, 19019967, 31265948, 9160892
- MDM2 (MDM2 proto-oncogene): ExTRI2, GEREDB (7 up, 0 down); PMID 10348347, 20921405, 34425169, 33425912, 19144715, 19339267, 22614712
- TNFRSF8 (TNF receptor superfamily member 8): ExTRI2 (4 up, 0 down); PMID 8630409, 38188299, 14579282, 20511710
- RELB (RELB proto-oncogene, NF-kB subunit): ExTRI2, TFactS, GEREDB, NTNU Curated (26 up, 2 down); PMID 19020113, 17446175, 20844054, 11753650, 27353028, 31510045, 20811049, 17369819 and 35 more
- SLC38A2: ExTRI2; PMID 36209111
- ITGB1: ExTRI2 (17 up, 1 down); PMID 30399378, 12517943, 25672477, 25289898, 17038637, 19903458, 24584670, 23883667 and 6 more
- SKP2: ExTRI2, NTNU Curated (3 up, 0 down); PMID 20513428, 16902410, 17513606, 36349605, 17962807, 35218437
- PGLYRP2: ExTRI2, TRRUST; PMID 16714290
- CCL4: ExTRI2, TRRUST, TFactS, CytReg, GEREDB, DoRothEA_A (33 up, 3 down); PMID 11342414, 22030901, 27737814, 18270204, 36881904, 12458047, 30964608, 29669317 and 24 more
- EGLN3 (egl-9 family hypoxia inducible factor 3): ExTRI2 (3 up, 0 down); PMID 28054119, 22948157, 33749901, 33896237
- TNFRSF9: ExTRI2, TRRUST (5 up, 0 down); PMID 12706838, 20181891, 25019989, 18276843, 31288851, 28789924
- EDNRB: ExTRI2 (2 up, 0 down); PMID 12522118
- ARID5A: ExTRI2; PMID 28168301, 31867000
- RGS4: ExTRI2, TRRUST (8 up, 0 down); PMID 18260825, 22545125, 19369446, 19945517
- EOMES: ExTRI2 (5 up, 0 down); PMID 26243725, 28193872, 27324129
- GPLD1: ExTRI2; PMID 19478552
- STAT4: ExTRI2, TRRUST (5 up, 0 down); PMID 17046972, 33371207, 7767238
- MIR425: ExTRI2 (7 up, 0 down); PMID 26892417, 24571667, 25154996
- LAMC2: ExTRI2 (2 up, 0 down); PMID 24990076, 27333824, 36070364
- TNFSF13: NTNU Curated (2 up, 0 down); PMID 22296504
- IGKV4-1: ExTRI2 (2 up, 0 down); PMID 10867646, 22042369
- LOXL2: ExTRI2 (3 up, 0 down); PMID 37737908, 31870772
- KRAS: ExTRI2; PMID 34046348
- TIFA: ExTRI2; PMID 38099344
- PTHLH: ExTRI2, TRRUST, NTNU Curated, DoRothEA_A (8 up, 0 down); PMID 17554373, 22451941, 23577181, 27040945, 15450387, 18089816
- PDPK1: ExTRI2; PMID 28109078
- TRPV5: ExTRI2 (2 up, 0 down); PMID 30063124
- VNN1: ExTRI2 (2 up, 0 down); PMID 28316092, 21544513, 31323030
- RPA2: ExTRI2; PMID 28007956
- GBA2: ExTRI2; PMID 30651583
- PIM3: ExTRI2; PMID 28833639
- PROX1: ExTRI2, TRRUST (6 up, 0 down); PMID 19901262, 21166921, 27203545
- TGM2: ExTRI2, NTNU Curated (18 up, 0 down); PMID 21156794, 22493284, 16273541, 23224146, 9486175, 28754668, 18594946, 18374307 and 6 more
- TIRAP: ExTRI2; PMID 35634951
- CD48: ExTRI2; PMID 7815555
- ARG1: ExTRI2 (2 up, 1 down); PMID 32391436, 30084534, 38043934, 33828480
- USF2: NTNU Curated (2 up, 0 down); PMID 20410211
- LINC01410: ExTRI2; PMID 29483646
- GLB1 (galactosidase beta 1): ExTRI2; PMID 15322231
- TP53BP1: ExTRI2; PMID 17039268
- LPAR1: ExTRI2; PMID 34685560
- CD83: ExTRI2, TRRUST, TFactS, DoRothEA_A (22 up, 1 down); PMID 19164127, 12182451, 11275263, 18755511, 10910920, 12857898, 26129803, 23339870 and 9 more
- ACP5: ExTRI2, TFactS (3 up, 0 down); PMID 33756295, 23178987, 38014468, 36462163
- CXCR2: ExTRI2, TRRUST (11 up, 0 down); PMID 19156404, 18555777, 17533374, 20870895, 29705238, 20519647, 35262949, 34911941 and 2 more
- B3GAT2: ExTRI2; PMID 15090468
- DYNC1H1 (dynein cytoplasmic 1 heavy chain 1): ExTRI2; PMID 16973969
- BMP7: ExTRI2; PMID 28885620
- TRPC6 (transient receptor potential cation channel subfamily C member 6): ExTRI2, NTNU Curated (12 up, 5 down); PMID 23525112, 27960162, 19546355, 28458019, 21220918, 31281825
- MIR210: ExTRI2 (11 up, 0 down); PMID 37047592, 38175202, 24446066, 23579275, 25341039, 27983913
- BCL3 (BCL3 transcription coactivator): ExTRI2, TRRUST, TFactS, DoRothEA_A (22 up, 1 down); PMID 11387332, 14530344, 18815299, 29973688, 12586626, 25089799, 12902482, 17963943 and 8 more
- CDKN1A: ExTRI2, TRRUST, NTNU Curated, DoRothEA_A (54 up, 20 down); PMID 18954936, 18269916, 16990795, 22305266, 23037503, 22777360, 11753650, 29622796 and 67 more
- C3: ExTRI2 (3 up, 0 down); PMID 30246940, 32238563, 30525075, 37249005, 25533482
- BTRC: ExTRI2 (4 up, 0 down); PMID 34197030, 27476970, 19843862
- NLRP3: ExTRI2 (120 up, 14 down); PMID 22569257, 33019975, 36133743, 22295065, 26968633, 36974722, 23880858, 32582954 and 126 more
- CD40: ExTRI2, TRRUST, GEREDB, DoRothEA_A (67 up, 5 down); PMID 19164127, 9733827, 11027342, 11313274, 17031478, 12530984, 19118532, 11751910 and 57 more
- IL5: ExTRI2, DoRothEA_A (11 up, 2 down); PMID 16722389, 27826963, 23934330, 17040605, 21055975, 11802989, 15039422, 36219746 and 7 more
- ASPH: ExTRI2; PMID 15798210
- SYT1: ExTRI2 (2 up, 0 down); PMID 37150983, 32555444
- CXCL10: ExTRI2, TRRUST, TFactS, CytReg, GEREDB, NTNU Curated, DoRothEA_A (183 up, 8 down); PMID 16982926, 20164184, 24701034, 16818736, 19479051, 24257594, 19342664, 16253303 and 143 more
- CXCL16: ExTRI2 (11 up, 0 down); PMID 29326688, 16410312, 17258089, 29800106, 22278019, 22396537, 30710793, 25345539 and 3 more
- ADORA1: ExTRI2, TRRUST, TFactS, DoRothEA_A (9 up, 0 down); PMID 9547356, 17869311, 17350174, 15272017
- GLS: ExTRI2 (6 up, 0 down); PMID 37325614, 24122876, 24268627, 37434399, 23219172, 29515166, 20832749
- MIR204: ExTRI2; PMID 30944169
- STMN1: ExTRI2; PMID 34190011
- C16orf82: ExTRI2 (2 up, 0 down); PMID 37086012
- MECOM: ExTRI2; PMID 22581859
- G3BP1 (G3BP stress granule assembly factor 1): ExTRI2; PMID 22447108
- IAPP: ExTRI2 (4 up, 0 down); PMID 21589925, 21116608, 33934404
- MSR1: ExTRI2 (4 up, 4 down); PMID 22436638, 28367625, 23939398, 35053345, 17173973
- NLRP2: ExTRI2, TRRUST (6 up, 0 down); PMID 18056399, 32283293
- TAT: ExTRI2 (2 up, 0 down); PMID 28261165, 17376917
- BACE2: ExTRI2; PMID 31856384
- SYT17: ExTRI2; PMID 31296663
- PAX6: ExTRI2; PMID 26243725
- MET: ExTRI2, SIGNOR (5 up, 0 down); PMID 19530226, 33989707, 12145210, 26108200, 16687076
- FAS: ExTRI2, TRRUST, TFactS, NTNU Curated, DoRothEA_A (59 up, 10 down); PMID 19628709, 9733827, 16784892, 10022897, 10871852, 16317104, 7528667, 11473033 and 47 more
- ATF2: ExTRI2 (2 up, 0 down); PMID 18752500, 30763583
- RNF2: ExTRI2; PMID 34120140
- RARG: ExTRI2; PMID 36387933
- HBB: ExTRI2; PMID 7852394, 1618911
- MMP2: ExTRI2, TRRUST, DoRothEA_A (185 up, 24 down); PMID 17498959, 19303700, 20352621, 25128652, 24302614, 36329090, 36712528, 25633045 and 188 more
- MUC2: ExTRI2, TRRUST, GEREDB (20 up, 0 down); PMID 12686724, 18176092, 12237307, 24006894, 18765724, 30747230, 15665513, 20198339 and 4 more
- SLC40A1: ExTRI2; PMID 20727382
- IFNG (interferon gamma): ExTRI2, HTRI, TRRUST, CytReg, GEREDB, NTNU Curated, DoRothEA_A (100 up, 7 down); PMID 9374532, 17407192, 18690006, 21243522, 19732956, 10227974, 12759422, 21642544 and 105 more
- NFKB2: ExTRI2, TFactS, DoRothEA_A (8 up, 2 down); PMID 20811049, 7541912, 32698440, 18398488, 22290873, 22624040, 33658823, 19723087 and 9 more
- COPS8 (COP9 signalosome subunit 8): ExTRI2; PMID 28423737
- HSPA1A: ExTRI2, Pavlidis2021 (12 up, 0 down); PMID 24041570, 20643136, 15231513, 21757701, 30981428, 15810080, 33658823, 16806727 and 1 more
- TRPV1: ExTRI2 (5 up, 0 down); PMID 30205521, 37269788, 32388008
- MIR577: ExTRI2; PMID 30879950
- ADIPOQ: ExTRI2 (6 up, 0 down); PMID 28946816, 29509263, 19109202, 19013780, 26656720, 26687459, 29037210, 20581092
- NEK7: ExTRI2; PMID 31787755
- MTDH: ExTRI2 (7 up, 1 down); PMID 29505090, 31054476, 19740331, 28927747, 30227879, 24855648, 26683226, 28404980
- MIR125B1: ExTRI2; PMID 24418602, 20144951
- A2M: ExTRI2, TRRUST, TFactS, DoRothEA_A (4 up, 1 down); PMID 11466367, 9266835, 12399113
- TNFSF11: ExTRI2 (36 up, 1 down); PMID 33114380, 22034096, 30711250, 19728335, 31579816, 26191332, 34358809, 26207027 and 28 more
- MDK: ExTRI2 (3 up, 0 down); PMID 18275606, 35476724
- PIK3CA: ExTRI2; PMID 37687774, 18335034, 29169370, 33400797
- HAVCR2: ExTRI2; PMID 31109341
- SCO2: ExTRI2; PMID 21968997
- HCAR2: ExTRI2 (2 up, 1 down); PMID 25320346, 29066482, 36235813
- HRG: ExTRI2; PMID 32929358
- SPINK1 (serine peptidase inhibitor Kazal type 1): ExTRI2; PMID 30333494
- POU3F1: ExTRI2; PMID 12514737
- ITGA2: ExTRI2 (5 up, 0 down); PMID 27009236, 9456329
- KPNA4: ExTRI2; PMID 22622040
- DDAH2: ExTRI2 (2 up, 0 down); PMID 33335577
- HYAL1: ExTRI2, TRRUST (2 up, 0 down); PMID 18718911
- LGALS9: ExTRI2 (2 up, 0 down); PMID 34290225, 30139555
- TRPM4: ExTRI2; PMID 29617457
- VEGFC: ExTRI2, DoRothEA_A (36 up, 2 down); PMID 12471041, 27713159, 28188790, 14966375, 29844685, 23784694, 28804546, 26001393 and 24 more
- IL17A: ExTRI2, TRRUST, CytReg (49 up, 5 down); PMID 21243522, 17161467, 29499168, 31068940, 22818182, 19641141, 20351038, 35183690 and 35 more
- ARNT: ExTRI2; PMID 29926531
- DUOXA2: ExTRI2; PMID 31548328
- KRT17: ExTRI2 (4 up, 1 down); PMID 10979895, 16357169, 9495317, 15608502
- TNFRSF10B: ExTRI2, TRRUST, DoRothEA_A (39 up, 4 down); PMID 18599488, 18523266, 19351839, 15964798, 16123594, 21376459, 12207174, 17143496 and 21 more
- PSMD4: ExTRI2; PMID 29899863
- SLC2A1: ExTRI2 (27 up, 1 down); PMID 30847404, 36520801, 27187079, 28053105, 38044588, 37967739, 18249093, 29925918 and 14 more
- ZNF580: ExTRI2 (3 up, 0 down); PMID 21830064
- MBP: ExTRI2; PMID 12175864, 16435391
- MVP: ExTRI2 (2 up, 0 down); PMID 22318991, 31044552
- SAMHD1: ExTRI2 (3 up, 0 down); PMID 37213666
- TSC1: ExTRI2; PMID 35908648
- IKBKB: ExTRI2 (22 up, 2 down); PMID 19728335, 23784082, 28815582, 26859364, 19202066, 34702815, 29758494, 35772362 and 25 more
- MIR598: ExTRI2; PMID 29062067
- SIX4: ExTRI2; PMID 33046796
- CD80 (CD80 molecule): ExTRI2, TRRUST, TFactS, SIGNOR, GEREDB, DoRothEA_A (48 up, 2 down); PMID 11359799, 12860928, 17442929, 35597525, 15147565, 24107715, 30072102, 10910920 and 33 more
- MTOR (mechanistic target of rapamycin kinase): ExTRI2 (5 up, 1 down); PMID 16857678, 26771918, 19435890, 32771559, 33289098, 34547324, 29367109
- MERTK: ExTRI2 (2 up, 0 down); PMID 31758542, 29530050
- MMP3: ExTRI2, HTRI, TRRUST, TFactS, DoRothEA_A (73 up, 7 down); PMID 19275880, 11376631, 15003528, 22529935, 23417988, 24984269, 29274624, 20188714 and 68 more
- DEFB1: ExTRI2 (2 up, 1 down); PMID 23870035, 19460328, 28178273
- UBD: ExTRI2 (5 up, 0 down); PMID 31759325, 27354218, 32630199
- NCF2: ExTRI2 (2 up, 0 down); PMID 18523147, 17537988, 26116564
- LRWD1: ExTRI2; PMID 23275029, 33913480
- AKT2: ExTRI2, TRRUST (2 up, 3 down); PMID 20514445, 12048203, 27825087, 30980807
- RPS6KA5: ExTRI2 (3 up, 0 down); PMID 22312446, 22733812, 21420233
- IL15RA: ExTRI2 (6 up, 0 down); PMID 12023365, 11160322, 20511707, 31078730, 30068596
- TLR5: ExTRI2, NTNU Curated (3 up, 0 down); PMID 19303953, 37277671, 21237205, 27261612, 23293773
- XRCC6: ExTRI2 (6 up, 0 down); PMID 12324457, 17031478, 31473257, 21908405
- BRCA2 (BRCA2 DNA repair associated): ExTRI2, HTRI, TRRUST, TFactS, DoRothEA_A (9 up, 0 down); PMID 10961992, 34952473, 10760591, 18990703
- DRAM1: ExTRI2; PMID 32265434
- ACAT1: ExTRI2 (4 up, 0 down); PMID 27004848, 19189937, 25522268
- CCNE1: ExTRI2, NTNU Curated (3 up, 1 down); PMID 20385564, 25289861, 25732226, 29044221
- IL32: ExTRI2, CytReg (27 up, 0 down); PMID 20889550, 21152864, 21481941, 19386602, 25810549, 18239058, 26151454, 17590175 and 8 more
- GFAP: ExTRI2, TRRUST, TFactS (12 up, 2 down); PMID 16516312, 20471977, 18055541, 24488095, 31138231, 35386692, 16672668, 24905175 and 6 more
- GOLM1: ExTRI2 (4 up, 0 down); PMID 33540642
- ITGB3: ExTRI2 (6 up, 0 down); PMID 16293568, 24647813, 16370314, 25979232, 11891271, 35625673, 36446766
- H2AJ: ExTRI2; PMID 31906036
- CD3E: ExTRI2; PMID 17195214
- MAFF: ExTRI2; PMID 33980595
- CXCL8 (C-X-C motif chemokine ligand 8): ExTRI2, HTRI, TRRUST, TFactS, GOA, CytReg, NTNU Curated, DoRothEA_A (1549 up, 70 down); PMID 7876168, 16455661, 16818736, 10506755, 10530453, 11297551, 11512674, 11564889 and 1376 more
- CCR4: ExTRI2; PMID 31972002, 27356745, 28645139
- AHSG: ExTRI2 (9 up, 1 down); PMID 20482516, 23948064, 36569120, 31246318, 28797566, 29763604
- ISG15: ExTRI2 (2 up, 0 down); PMID 31903170, 28018302, 11279141, 14976045, 25919455, 31534044
- TFPI2: ExTRI2, TRRUST, TFactS, DoRothEA_A (4 up, 0 down); PMID 12757776, 21515313
- DNAJA1: ExTRI2; PMID 37977037
- CYP1B1: ExTRI2 (5 up, 0 down); PMID 18396263, 29232759, 32260461, 35217024
- CUL5: ExTRI2; PMID 28983072
- CHST2: ExTRI2 (4 up, 0 down); PMID 22446378, 18849568
- STAT6 (signal transducer and activator of transcription 6): ExTRI2; PMID 14530343, 19665768
- CASP9: ExTRI2, TRRUST (7 up, 2 down); PMID 20056115, 32225068, 31638199, 34910443, 27084536, 16716309, 16046551, 16098144
- GLS2: ExTRI2; PMID 37325614
- PTH: ExTRI2 (3 up, 0 down); PMID 33912936
- MAP3K11: ExTRI2; PMID 11494144
- TLL1: ExTRI2; PMID 20658214
- CSF3: ExTRI2, TFactS, CytReg (36 up, 0 down); PMID 7513199, 26114754, 19570854, 17228364, 12708493, 20809699, 22843381, 24239845 and 20 more
- IL25 (interleukin 25): ExTRI2 (4 up, 0 down); PMID 34276219, 36674744, 28684329, 35005949
- BPIFA1 (BPI fold containing family A member 1): ExTRI2 (4 up, 1 down); PMID 23285237, 21054862
- ZC3HAV1: ExTRI2; PMID 34274364
- ERVW-1: ExTRI2 (2 up, 0 down); PMID 17258784, 23028727
- MIR221: ExTRI2 (7 up, 0 down); PMID 25433287, 22396537, 34382727, 28936555, 25817558, 24931456
- XAF1: ExTRI2 (2 up, 0 down); PMID 23103562, 37215993, 20590663
- HSPG2: ExTRI2 (2 up, 0 down); PMID 24700612, 27603157
- CD47: ExTRI2 (5 up, 0 down); PMID 25902734, 36414917, 35314680, 18812189, 12411322, 34512146
- L1CAM: ExTRI2; PMID 35473609
- AGGF1: ExTRI2 (4 up, 0 down); PMID 29641288
- IFIT3: ExTRI2 (3 up, 0 down); PMID 31681236, 23804715
- ATG3: ExTRI2; PMID 30081297
- PCDH7 (protocadherin 7): ExTRI2; PMID 12221085
- SLC1A3: ExTRI2 (9 up, 1 down); PMID 18381653, 28812276, 26269591, 30771902, 24206109
- EPHA4: ExTRI2; PMID 36866759, 25190507
- REN: ExTRI2, NTNU Curated (3 up, 3 down); PMID 15857826, 32213463, 26881238
- CDX1: ExTRI2 (2 up, 0 down); PMID 22749770, 15894614
- PDE5A: ExTRI2; PMID 26108184
- MIR222: ExTRI2 (2 up, 0 down); PMID 22267590, 24931456
- PIR: ExTRI2; PMID 21801495
- HIF1A: ExTRI2, TRRUST, NTNU Curated, DoRothEA_A (121 up, 4 down); PMID 18498249, 19414801, 17898080, 23185316, 18393939, 34229478, 19950212, 18432192 and 95 more
- ADORA2A: ExTRI2, TRRUST, TFactS (8 up, 1 down); PMID 17082635, 17869311, 24124453, 19477908, 33233484, 23328845, 16022683
- FGG: ExTRI2, TFactS; PMID 17543500, 25265579
- IRF4: ExTRI2, TRRUST, TFactS, DoRothEA_A (11 up, 1 down); PMID 17018379, 25833963, 19064727, 26781452, 19377508, 24704296, 32579940, 16272311 and 9 more
- CYBA (cytochrome b-245 alpha chain): ExTRI2, GEREDB (5 up, 1 down); PMID 18158642, 18523147, 26108185, 26297216, 33675999, 24352801
- PIGR (polymeric immunoglobulin receptor): ExTRI2, HTRI, TRRUST, TFactS, DoRothEA_A (16 up, 2 down); PMID 10803841, 11714807, 15265917, 14678201, 26239418, 21451502, 20450283, 15972671 and 2 more
- MIR96: ExTRI2; PMID 34743948
- WNT10A: ExTRI2 (2 up, 0 down); PMID 22451941, 19619491, 27144394, 11279141
- CASP5: ExTRI2; PMID 21191419
- TMSB4Y: ExTRI2 (3 up, 0 down); PMID 19500569
- MMP13: ExTRI2, TRRUST, GEREDB, DoRothEA_A (125 up, 6 down); PMID 12734180, 19022820, 19783677, 12133815, 22273691, 10765924, 23473976, 23417988 and 102 more
- TRIM5: ExTRI2; PMID 18345001
- FUT2 (fucosyltransferase 2 (H blood group)): ExTRI2 (2 up, 0 down); PMID 21365246, 37007789
- RNASE7: ExTRI2; PMID 21048787
- SNORD14A: ExTRI2; PMID 34549982
- SERPINF1: ExTRI2 (2 up, 0 down); PMID 36555293, 29897812
- LYN: ExTRI2; PMID 15501956
- PRRT2: ExTRI2 (2 up, 1 down); PMID 25990241, 15616014, 32646046, 24244864
- HSPA4: ExTRI2 (5 up, 4 down); PMID 28450725, 36264363, 15996687, 16998809, 15922746, 14502236, 27460076, 32308041
- EZH1: ExTRI2; PMID 36005299, 30228822
- HSPB8: ExTRI2 (2 up, 0 down); PMID 18418217, 27075172, 22302993
- ABCG2: ExTRI2, TRRUST (22 up, 2 down); PMID 10342828, 27264047, 29274627, 20705611, 33773562, 20600004, 23381786, 25139413 and 9 more
- SP110 (SP110 nuclear body protein): ExTRI2; PMID 26590945
- ASB4 (ankyrin repeat and SOCS box containing 4): ExTRI2; PMID 21506136
- TGFB1I1: ExTRI2; PMID 31797546
- CSNK2A1 (casein kinase 2 alpha 1): ExTRI2, TRRUST, TFactS, DoRothEA_A (2 up, 0 down); PMID 19027835, 29085386
- IFIT1B (interferon induced protein with tetratricopeptide repeats 1B): ExTRI2; PMID 34495694
- IRF9 (interferon regulatory factor 9): ExTRI2; PMID 32373385
- MLC1: ExTRI2; PMID 31148579
- CDK1: ExTRI2 (9 up, 0 down); PMID 33707466, 36681899, 30628717, 25573280, 28222396, 20812379, 31693889, 30320402 and 1 more
- NTF3: ExTRI2 (3 up, 0 down); PMID 23185507, 31246323
- DCTN6: ExTRI2 (6 up, 3 down); PMID 30393128, 27452523, 19447221, 23840429, 22843228, 7209112, 24691500, 21790895 and 2 more
- CDX2: ExTRI2, NTNU Curated (20 up, 3 down); PMID 16618413, 20303354, 12360479, 20443907, 24814920, 25427631, 20436219, 28460480 and 7 more
- TEC: NTNU Curated; PMID 19843184
- MIR4286: ExTRI2; PMID 33113427
- POU2F1: ExTRI2; PMID 31002917
- IFIT2 (interferon induced protein with tetratricopeptide repeats 2): ExTRI2; PMID 25889446
- ARL2BP: ExTRI2 (3 up, 0 down); PMID 27147748
- DPP4: ExTRI2 (2 up, 0 down); PMID 28179397, 32956626, 36228975
- HSPB6: ExTRI2; PMID 32133213
- PDGFB (platelet derived growth factor subunit B): ExTRI2, TFactS, DoRothEA_A (13 up, 0 down); PMID 15175554, 22004089, 32078184, 11940383, 37756381, 15735680, 11758217, 29627723 and 1 more
- CXCL11: ExTRI2, CytReg, GEREDB (18 up, 0 down); PMID 17202361, 26901772, 17274000, 11591697, 30744691, 19939453, 20650898, 36935549 and 2 more
- SERPINB9: ExTRI2 (3 up, 0 down); PMID 12177049, 22167597
- LAMTOR5: ExTRI2 (2 up, 0 down); PMID 22293503
- TET3: ExTRI2; PMID 32894642
- OXSR1: ExTRI2; PMID 35751788
- PRDX5: ExTRI2; PMID 25748490
- FGF23: ExTRI2 (5 up, 0 down); PMID 25458698, 25739891, 26773502, 30504710
- TRIM21: ExTRI2, TRRUST; PMID 23391827, 28620393
- CCR1: ExTRI2 (3 up, 0 down); PMID 11967342, 17546589, 14764702
- CXCL13: ExTRI2, CytReg (13 up, 0 down); PMID 15470505, 17900530, 19502791, 32213567, 35549409, 33894331, 19807029, 19251935 and 3 more
- LRG1 (leucine rich alpha-2-glycoprotein 1): ExTRI2; PMID 28358372
- SLC12A2: ExTRI2 (3 up, 1 down); PMID 35272484, 33628092, 28490320, 29658079
- HSPE1: ExTRI2; PMID 33428903
- USP7: ExTRI2; PMID 35150316
- IGLL5: ExTRI2; PMID 16709843
- TH: ExTRI2 (3 up, 0 down); PMID 36692417
- LIF (LIF interleukin 6 family cytokine): ExTRI2 (7 up, 0 down); PMID 15358109, 35280694, 37737566, 15341921, 16143135, 10611258, 22894638
- BIRC7: ExTRI2; PMID 27448305, 24925528, 28617432, 27357419, 26286834
- COL11A2: ExTRI2 (3 up, 1 down); PMID 31703572, 22129539, 28108625, 27470347
- ZAP70: ExTRI2; PMID 10574981
- SELP: ExTRI2, TRRUST, NTNU Curated, DoRothEA_A (14 up, 1 down); PMID 7559449, 9488441, 20498830, 11457873, 25675995, 9565103, 16565384, 4726835 and 4 more
- NOX4: ExTRI2, TRRUST (24 up, 1 down); PMID 20622120, 26297216, 24946933, 22572850, 20457132, 33757467, 25557278, 23306835 and 13 more
- DUSP2: ExTRI2 (2 up, 0 down); PMID 29534174, 16497877, 11279141
- COL1A2: ExTRI2, HTRI, TRRUST, DoRothEA_A (4 up, 8 down); PMID 10201951, 14722113, 14603527, 12393755, 29927450, 38059912, 12393033, 17538965 and 1 more
- DUSP19: ExTRI2; PMID 31813339
- DNM2 (dynamin 2): ExTRI2 (3 up, 0 down); PMID 25582828, 29744878
- MIR489: ExTRI2; PMID 27793842
- TXN: ExTRI2 (3 up, 2 down); PMID 10516220, 15581626
- CLU: ExTRI2; PMID 12221085, 16157419
- KLF4: ExTRI2 (5 up, 1 down); PMID 26046794, 28460480, 30419187, 37821650, 30606669
- PLPP3: ExTRI2 (2 up, 1 down); PMID 31362988, 35383201
- PRSS8 (serine protease 8): ExTRI2; PMID 15610243
- ABCC2 (ATP binding cassette subfamily C member 2): ExTRI2 (8 up, 4 down); PMID 24948812, 26292095, 23381786, 25890497, 33461143, 31976833, 29643332, 28216505 and 2 more
- PTPN1: ExTRI2 (9 up, 1 down); PMID 21483233, 23139353, 27984084, 22580159, 18281274, 24204775, 29890336, 23612372
- IGF1R: ExTRI2, NTNU Curated (5 up, 2 down); PMID 23416929, 18178561, 26567220, 29518496, 26837769, 25674239, 32284739, 25520502 and 1 more
- STAT1: ExTRI2, TRRUST (6 up, 1 down); PMID 25040843, 15165826, 26834734, 12634403, 19723087, 16317104, 33658823, 15795279
- TANK: NTNU Curated; PMID 23771139
- LRRC59: ExTRI2; PMID 29351887
- MARCKS: ExTRI2; PMID 11483670
- COQ7: ExTRI2; PMID 19390650
- APOA4: ExTRI2; PMID 28821873
- BDNF: ExTRI2, HTRI (28 up, 5 down); PMID 18226221, 17727632, 18445478, 28615695, 29844123, 28771341, 16337157, 19735291 and 24 more
- TLR2: ExTRI2, TRRUST, TFactS, GEREDB, DoRothEA_A (76 up, 4 down); PMID 12686724, 19779021, 11739511, 11254708, 35189144, 15670752, 18768838, 18664270 and 56 more
- LGALS4: ExTRI2; PMID 19110719
- RASAL2: ExTRI2; PMID 35134322
- ALOX5: ExTRI2, TRRUST (10 up, 2 down); PMID 15517885, 25954132, 20554538, 22355367, 16387690, 23720274, 20187708, 16689995 and 1 more
- COX4I1: ExTRI2; PMID 29500959
- FGF16: ExTRI2 (4 up, 0 down); PMID 20097674
- MIR429: ExTRI2; PMID 34094673
- SLC51A: ExTRI2; PMID 26867564
- PLD2: ExTRI2 (4 up, 0 down); PMID 33760140, 20188462, 18084005
- NEK2: ExTRI2; PMID 35031599
- SLC43A2: ExTRI2; PMID 37268653
- VIM: ExTRI2, TFactS, DoRothEA_A (24 up, 4 down); PMID 8420985, 27122540, 31100307, 22993319, 31512144, 32000730, 31289505, 28735033 and 20 more
- HNRNPD: ExTRI2 (3 up, 0 down); PMID 35396527
- OGDHL: ExTRI2; PMID 38174113
- PLA2G6: ExTRI2; PMID 22791165
- SLC12A6: ExTRI2; PMID 24655550
- CYBB: ExTRI2, GEREDB (23 up, 3 down); PMID 16407283, 18523147, 33615888, 25752509, 33757467, 23306835, 23386616, 36996623 and 13 more
- TIMP1: ExTRI2, TRRUST, DoRothEA_A (22 up, 6 down); PMID 14600595, 11426939, 21098019, 31632276, 37269543, 30243070, 27353028, 30035371 and 23 more
- IFNG-AS1: ExTRI2; PMID 25225667
- UPK1B: ExTRI2 (3 up, 0 down); PMID 16354592, 15140401
- BST2: ExTRI2 (3 up, 0 down); PMID 7159099, 31556466
- NELFCD (negative elongation factor complex member C/D): ExTRI2; PMID 21502401
- NOD2: ExTRI2, TRRUST, TFactS, DoRothEA_A (22 up, 0 down); PMID 12671897, 20436512, 12194982, 25917637, 18092345, 35652821, 16757890, 25705128 and 9 more
- MIR1269B: ExTRI2 (2 up, 0 down); PMID 27349221
- NUP62: ExTRI2 (7 up, 0 down); PMID 28082672, 36581625, 27308507, 22264792, 28574503, 34488443, 9762895, 17395976 and 2 more
- DEDD: ExTRI2; PMID 11346652
- NOTCH3 (notch receptor 3): ExTRI2 (2 up, 0 down); PMID 29751972
- S100A1: ExTRI2 (2 up, 0 down); PMID 35019713, 31885098
- MIR708: ExTRI2; PMID 25704289
- SH2D5: ExTRI2; PMID 30659097
- TGFA: ExTRI2 (12 up, 1 down); PMID 29441940, 28166193, 16581947, 26797516, 36343453
- CCR3: ExTRI2, TRRUST (5 up, 1 down); PMID 16604092, 11694538
- CASP4: ExTRI2 (6 up, 0 down); PMID 25695505, 28587409
- KAT6B: ExTRI2; PMID 36639835
- GJB2: ExTRI2 (2 up, 0 down); PMID 30710344, 19047647
- TNFSF12: ExTRI2; PMID 16887827, 27441657
